One subsystem of Published model iRS1563, a genome-scale metabolic model of Zea mays: 4 reactions and 4 genes.
The model file names no subsystems; reactions are grouped by the subsystem or pathway that their identifiers have in BiGG, VMH, KEGG or MetaCyc, so a group may be only a fragment of its pathway.

1. UDP-N-acetylmuramoyl-L-alanyl-gamma-D-glutamyl-meso-2,6- diaminopimeloyl-D-alanyl-D-alanine:undecaprenyl-phosphate phospho-N-acetylmuramoyl-pentapeptide-transferase
   UDP-N-acetylmuramoyl-L-alanyl-D-glutamyl-6-carboxy-L-lysyl-D-alanyl- + di-trans,poly-cis-Undecaprenyl phosphate <-> UMP + Undecaprenyl-diphospho-N-acetylmuramoyl-L-alanyl-D-glutamyl-meso-  (cytoplasm)
   Genes: LOC100191875

2. UDP-N-acetyl-D-glucosamine:undecaprenyl-diphospho-N-acetylmuramoyl- L-alanyl-gamma-D-glutamyl-meso-2,6-diaminopimeloyl-D-alanyl-D- alanine 4-beta-N-acetylglucosaminlytransferase
   UDP-N-acetyl-D-glucosamine + Undecaprenyl-diphospho-N-acetylmuramoyl-L-alanyl-D-glutamyl-meso- -> UDP + H+ + Undecaprenyl-diphospho-N-acetylmuramoyl-(N-acetylglucosamine)-L- (C05898_c)  (cytoplasm)
   Genes: LOC100283606

3. UDP-N-acetyl-D-glucosamine:N-acetyl-alpha-D-muramyl(oyl-L-Ala-gamma- D-Glu-L-Lys-D-Ala-D-Ala)-diphosphoundecaprenol 4-beta-N-acetylglucosaminlytransferase
   UDP-N-acetyl-D-glucosamine + MurAc(oyl-L-Ala-D-gamma-Glu-L-Lys-D-Ala-D-Ala)-diphospho- <-> UDP + H+ + Undecaprenyl-diphospho-N-acetylmuramoyl-(N-acetylglucosamine)-L- (C05893_c)  (cytoplasm)
   Genes: LOC541911

4. Undecaprenyl-diphospho-N-acetylmuramoyl-(N-acetylglucosamine)-L- alanyl-gamma-D-glutamyl-L-lysyl-D-alanyl-D-alanine:ammonia ligase (ADP-forming)
   ATP + NH3 + H+ + Undecaprenyl-diphospho-N-acetylmuramoyl-(N-acetylglucosamine)-L- (C05893_c) -> ADP + Orthophosphate + Undecaprenyl-diphospho-N-acetylmuramoyl-(N-acetylglucosamine)-L- (C05894_c)  (cytoplasm)
   Genes: GRMZM2G012260

Subsystem: Peptidoglycan biosynthesis